One subsystem of iMM904, a genome-scale metabolic model of Saccharomyces cerevisiae S288C: 16 reactions.

1. Ceramide 1  C24  endoplasmic reticular transport
   Ceramide 1 Sphinganinen C240 [cytosol] ⇌ Ceramide 1 Sphinganinen C240 [endoplasmic reticulum]

2. Ceramide 1  C26  endoplasmic reticular transport
   Ceramide 1 Sphinganinen C260 [cytosol] ⇌ Ceramide 1 Sphinganinen C260 [endoplasmic reticulum]

3. Ceramide 2  C24  endoplasmic reticular transport
   Ceramide 2 Phytosphingosinen C240 [cytosol] ⇌ Ceramide 2 Phytosphingosinen C240 [endoplasmic reticulum]

4. Ceramide 2  C26  endoplasmic reticular transport
   Ceramide 2 Phytosphingosinen C260 [cytosol] ⇌ Ceramide 2 Phytosphingosinen C260 [endoplasmic reticulum]

5. Dolichol phosphate endoplasmic reticular transport via proton symport
   Dolichol phosphate [cytosol] + H+ [cytosol] ⇌ Dolichol phosphate [endoplasmic reticulum] + H+ [endoplasmic reticulum]

6. Ergosterol endoplasmic reticular transport
   Ergosterol [endoplasmic reticulum] ⇌ Ergosterol [cytosol]

7. Ergosta 5 6 22 24  28  tetraen 3beta ol endoplamic reticular transport
   Ergosta 5 7 22 24 28 tetraen 3beta ol [cytosol] ⇌ Ergosta 5 7 22 24 28 tetraen 3beta ol [endoplasmic reticulum]

8. 6 phospho D glucono 1 5 lactone endoplasmic reticular transport via diffusion
   6-phospho-D-glucono-1,5-lactone [cytosol] ⇌ 6-phospho-D-glucono-1,5-lactone [endoplasmic reticulum]

9. Glucose 6 phosphate endoplasmic reticular transport via diffusion
   D-Glucose 6-phosphate [cytosol] ⇌ D-Glucose 6-phosphate [endoplasmic reticulum]

10. H2O endoplasmic reticulum transport
   H2O [cytosol] ⇌ H2O [endoplasmic reticulum]

11. Mannan endoplasmic reticulum transport via diffusion
   Mannan [cytosol] ⇌ Mannan [endoplasmic reticulum]

12. O2  transport  endoplasmic reticulum
   O2 [cytosol] ⇌ O2 [endoplasmic reticulum]

13. Sphinganine 1 phosphate endoplasmic reticular transport
   Sphinganine 1 phosphate [cytosol] → Sphinganine 1 phosphate [endoplasmic reticulum]

14. Squalene 2 3 epoxide endoplamic reticular transport
   S Squalene 2 3 epoxide [endoplasmic reticulum] ⇌ S Squalene 2 3 epoxide [cytosol]

15. Squalene endoplamic reticular transport
   Squalene [cytosol] ⇌ Squalene [endoplasmic reticulum]

16. Phytosphinganine 1 phosphate endoplasmic reticular transport
   Phytosphingosine 1 phosphate [cytosol] → Phytosphingosine 1 phosphate [endoplasmic reticulum]

Subsystem: Transport, Endoplasmic Reticular